Relations of Homo sapiens LRATD1 in Comparative Toxicogenomics Database, through Pathway Commons
Gene-to-gene relations here were derived automatically, often by joining two papers through a shared chemical. They need not mean that one gene acts on the other.

LRATD1 has its expression controlled by INS [PMID 28628672]; NOG [PMID 27188386]; TGFB1 [PMID 30165855].
LRATD1 is affected by 17beta-estradiol [PMID 30165855, 31614463]; 2-palmitoylglycerol [PMID 37199045]; 3-isobutyl-1-methyl-7H-xanthine [PMID 28628672]; 5-fluorouracil [PMID 24737281]; Copper [PMID 20971185]; Gold [PMID 25523186]; N(alpha)-methyl-L-tryptophan [PMID 31054353]; Resveratrol [PMID 23557933]; aflatoxin B1 [PMID 27153756]; benzo[a]pyrene [PMID 27901495]; bisphenol A [PMID 28628672]; bisphenol F [PMID 31601247]; butanal [PMID 26079696]; calcitriol [PMID 26485663]; dexamethasone [PMID 28628672]; dorsomorphin [PMID 27188386]; doxorubicin [PMID 30031762]; entinostat [PMID 26272509, 27188386]; fulvestrant [PMID 31601247]; indometacin [PMID 28628672]; methylmercury chloride [PMID 28001369]; ochratoxin A [PMID 22124623]; phenylmercury acetate [PMID 27188386]; propanal [PMID 26079696]; silicon dioxide [PMID 23806026, 25895662].
LRATD1 is affected by trichostatin A [PMID 24935251]; triclosan [PMID 30510588]; valproic acid [PMID 19101580, 23179753, 27188386, 28001369].